Pathway figure: Potential mechanisms of action of autoantibodies in AMD
Paper: Potential Sources and Roles of Adaptive Immunity in Age-Related Macular Degeneration: Shall We Rename AMD into Autoimmune Macular Disease?. Serge Camelo. Autoimmune Dis. 2014;2014:532487. PMC4022009, F1
Text mining of the figure suggests these Homo sapiens genes: VEGFC, VEGFD, RPE, PGF, VEGFA, VEGFB

Caption: Potential mechanisms of action of autoantibodies in AMD. Classical activation of complement pathway by autoantibodies produced by autoreactive plasmocytes could destroy directly RPE. In addition, autoantibodies could recruit, activate, and induce RPE phagocytosis by macrophages and neutrophils in a complement dependent or independent manner. Moreover, autoantibodies could induce choroidal vessels involution by inhibiting vessel growth or in contrary enhancing choroidal neovascularization by inducing proangiogenic factors production by macrophages and neutrophils. VEGF: vascular endothelial growth factor; RPE: retinal pigmented epithelium; location of the neural retina is mentioned but not represented.
